Pathway: phosphatidylethanolamine biosynthesis
Organism: Parvibaculum lavamentivorans (strain DS-1 / DSM 13023 / NCIMB 13966)

Class: Phospholipid metabolism

Sub-pathway: phosphatidylethanolamine from CDP-diacylglycerol
Step 2 of 2: Phosphatidylserine decarboxylase proenzyme, gene psd (Plav_1114), UniProt A7HS52, EC 4.1.1.65
  a 1,2-diacyl-sn-glycero-3-phospho-L-serine + H(+) = a 1,2-diacyl-sn-glycero-3-phosphoethanolamine + CO2 [RHEA:20828]
  Cofactors: pyruvate
  Location: Cell membrane; Peripheral membrane protein
  Evidence for the pathway: by sequence model
